Reaction: CTP + riboflavin = FMN + CDP
Not balanced or not checked.
Compounds:
- CTP (MNXM1103718; chebi:37563), C9H12N3O14P3, charge -4, SMILES NC1=NC(=O)N([C@@H]2O[C@H](COP(=O)([O-])OP(=O)([O-])OP(=O)([O-])[O-])[C@@H](O)[C@H]2O)C=C1
- riboflavin (MNXM270; chebi:57986), C17H19N4O6, charge -1, SMILES CC1=C(C)C=C2C(=C1)N=C1C(=O)[N-]C(=O)N=C1N2C[C@H](O)[C@H](O)[C@H](O)CO
- FMN (MNXM1364147; chebi:17621), C17H21N4O9P, charge 0, SMILES CC1=C(C)C=C2C(=C1)N=C1C(=O)NC(=O)N=C1N2C[C@H](O)[C@H](O)[C@H](O)COP(=O)(O)O
- CDP (named as in the source reaction)

The same reaction in each source database:
- SABIO-RK: CTP + Riboflavin = CDP + Riboflavin-5-phosphate

Names: CTP-dependent riboflavin kinase
EC numbers: 2.7.1.161 (CTP-dependent riboflavin kinase)
Source identifiers: SABIO-RK 15496
MetaNetX MNXR194933
